Organism: Homo sapiens
Source: CORUM
Cell line: HEK 293 cells; 143B osteosarcoma cells
Purification: far western blotting; blue native page
Reference: PMID 15317750

Subunits (16):
- NDUFA11 (NADH:ubiquinone oxidoreductase subunit A11): NADH dehydrogenase [ubiquinone] 1 alpha subcomplex subunit 11
- NDUFA12 (NADH:ubiquinone oxidoreductase subunit A12): NADH dehydrogenase [ubiquinone] 1 alpha subcomplex subunit 12
- NDUFA13 (NADH:ubiquinone oxidoreductase subunit A13): NADH dehydrogenase [ubiquinone] 1 alpha subcomplex subunit 13
- NDUFA2 (NADH:ubiquinone oxidoreductase subunit A2): NADH dehydrogenase [ubiquinone] 1 alpha subcomplex subunit 2
- NDUFA5 (NADH:ubiquinone oxidoreductase subunit A5): NADH dehydrogenase [ubiquinone] 1 alpha subcomplex subunit 5
- NDUFA7 (NADH:ubiquinone oxidoreductase subunit A7): NADH dehydrogenase [ubiquinone] 1 alpha subcomplex subunit 7
- NDUFS1 (NADH:ubiquinone oxidoreductase core subunit S1): NADH-ubiquinone oxidoreductase 75 kDa subunit, mitochondrial
- NDUFS2 (NADH:ubiquinone oxidoreductase core subunit S2): NADH dehydrogenase [ubiquinone] iron-sulfur protein 2, mitochondrial
- NDUFS3 (NADH:ubiquinone oxidoreductase core subunit S3): NADH dehydrogenase [ubiquinone] iron-sulfur protein 3, mitochondrial
- NDUFS4 (NADH:ubiquinone oxidoreductase subunit S4): NADH dehydrogenase [ubiquinone] iron-sulfur protein 4, mitochondrial
- NDUFS6 (NADH:ubiquinone oxidoreductase subunit S6): NADH dehydrogenase [ubiquinone] iron-sulfur protein 6, mitochondrial
- NDUFS7 (NADH:ubiquinone oxidoreductase core subunit S7): NADH dehydrogenase [ubiquinone] iron-sulfur protein 7, mitochondrial
- NDUFS8 (NADH:ubiquinone oxidoreductase core subunit S8): NADH dehydrogenase [ubiquinone] iron-sulfur protein 8, mitochondrial
- NDUFV1 (NADH:ubiquinone oxidoreductase core subunit V1): NADH dehydrogenase [ubiquinone] flavoprotein 1, mitochondrial
- NDUFV2 (NADH:ubiquinone oxidoreductase core subunit V2): NADH dehydrogenase [ubiquinone] flavoprotein 2, mitochondrial
- NDUFV3 (NADH:ubiquinone oxidoreductase subunit V3): NADH dehydrogenase [ubiquinone] flavoprotein 3, mitochondrial

Complex: Respiratory chain complex I (lambda subunit), mitochondrial
Complex I couples the transfer of two electrons from NADH to ubiquinone to the translocation of four protons across the mitochondrial inner membrane.Complex I is an L-shaped molecule with one arm embedded in the mitochondrial inner membane and one arm protruding into the matrix, the peripheral arm.The assembly of complex I is a semi-sequential process in which different preassembled subcomplexes are joined to form the holoenzyme.
Synonyms: NADH:ubiquinone oxidoreductase (EC 1.6.5.3) lambda subunit
Functions: mitochondrial inner membrane; oxidative phosphorylation; aerobic respiration; respiratory electron transport chain; protein-containing complex assembly; proton transmembrane transport
